Automatic matches of the figure's words to Homo sapiens gene names (unchecked): MAPK12, FGF23, MAPK9, FGFR1, FGFR3, MAPK3, MAPK8, MAPK14, MAPK1, MAPK13, MAPK11, MAPK10, FGFRL1, FGFR4, FGFR2

Caption: Autocrine/paracrine effects of FGF23 in FGF23-producing tumor cells.Membrane-bound Klotho enables the autocrine and paracrine effects of FGF23. FGF23 that is secreted from tumor cells binds to a receptor complex of Klotho and FGFR1c and activates the FGFR signaling pathway to enhance the production of FGF23 in tumor cells. The positive feedback loop in the production of FGF23 and a bone-like microenvironment in PMTMCTs may exacerbate the disease manifestations in patients with TIO. MAPK, Mitogen-activated Protein Kinase.
Paper: Ectopic expression of Klotho in fibroblast growth factor 23 (FGF23)-producing tumors that cause tumor-induced rickets/osteomalacia (TIO). Yuka Kinoshita, et al. Bone Rep. 2019 Jun;10:100192. PMC6321977, F5
Pathway figure: Autocrine/paracrine effects of FGF23 in FGF23-producing tumor cells.Membrane-bound Klotho enables the autocrine and paracrine effects of FGF23
